Organism: Homo sapiens
Source: UniProt tissue, tissue

Members (9):
DRD1, GDNF, HCAR1, KISS1R, RGS9, SLC22A3, SLC29A4, TDP1, UGP2

Category: Nucleus accumbens